Mpekris2017 - Role of vascular normalization in benefit from metronomic chemotherapy (BioModels MODEL2001200002)

Role of vascular normalization in benefit from metronomic chemotherapy.
Mpekris F1, Baish JW2, Stylianopoulos T3, Jain RK4.
Author information
Abstract

Metronomic dosing of chemotherapy-defined as frequent administration at lower doses-has been shown to be more efficacious than maximum tolerated dose treatment in preclinical studies, and is currently being tested in the clinic. Although multiple mechanisms of benefit from metronomic chemotherapy have been proposed, how these mechanisms are related to one another and which one is dominant for a given tumor-drug combination is not known. To this end, we have developed a mathematical model that incorporates various proposed mechanisms, and report here that improved function of tumor vessels is a key determinant of benefit from metronomic chemotherapy. In our analysis, we used multiple dosage schedules and incorporated interactions among cancer cells, stem-like cancer cells, immune cells, and the tumor vasculature. We found that metronomic chemotherapy induces functional normalization of tumor blood vessels, resulting in improved tumor perfusion. Improved perfusion alleviates hypoxia, which reprograms the immunosuppressive tumor microenvironment toward immunostimulation and improves drug delivery and therapeutic outcomes. Indeed, in our model, improved vessel function enhanced the delivery of oxygen and drugs, increased the number of effector immune cells, and decreased the number of regulatory T cells, which in turn killed a larger number of cancer cells, including cancer stem-like cells. Vessel function was further improved owing to decompression of intratumoral vessels as a result of increased killing of cancer cells, setting up a positive feedback loop. Our model enables evaluation of the relative importance of these mechanisms, and suggests guidelines for the optimal use of metronomic therapy.
KEYWORDS:

drug delivery; immune response; oxygenation; thrompospondin-1; tumor perfusion
Publication: Role of vascular normalization in benefit from metronomic chemotherapy. | Mpekris F, Baish JW, Stylianopoulos T, Jain RK | Proceedings of the National Academy of Sciences of the United States of America , 2/ 2017 , Volume 114 , Issue 8 , pages: 1994-1999 , PubMed ID: 28174262 | Cancer Biophysics Laboratory, Department of Mechanical and Manufacturing Engineering, University of Cyprus, Nicosia 1678, Cyprus. | Metronomic dosing of chemotherapy-defined as frequent administration at lower doses-has been shown to be more efficacious than maximum tolerated dose treatment in preclinical studies, and is currently being tested in the clinic. Although multiple mechanisms of benefit from metronomic chemotherapy have been proposed, how these mechanisms are related to one another and which one is dominant for a given tumor-drug combination is not known. To this end, we have developed a mathematical model that incorporates various proposed mechanisms, and report here that improved function of tumor vessels is a key determinant of benefit from metronomic chemotherapy. In our analysis, we used multiple dosage schedules and incorporated interactions among cancer cells, stem-like cancer cells, immune cells, and the tumor vasculature. We found that metronomic chemotherapy induces functional normalization of tumor blood vessels, resulting in improved tumor perfusion. Improved perfusion alleviates hypoxia, which reprograms the immunosuppressive tumor microenvironment toward immunostimulation and improves drug delivery and therapeutic outcomes. Indeed, in our model, improved vessel function enhanced the delivery of oxygen and drugs, increased the number of effector immune cells, and decreased the number of regulatory T cells, which in turn killed a larger number of cancer cells, including cancer stem-like cells. Vessel function was further improved owing to decompression of intratumoral vessels as a result of increased killing of cancer cells, setting up a positive feedback loop. Our model enables evaluation of the relative importance of these mechanisms, and suggests guidelines for the optimal use of metronomic therapy.

Format: SBML (L2V4)

Annotations: isDescribedBy (1 statement); PubMed 28174262; hasTaxon (1 statement); Taxonomy Homo sapiens; hasProperty (1 statement); Mathematical Modelling Ontology Ordinary differential equation model